Relations of Homo sapiens HCG17 in Comparative Toxicogenomics Database, through Pathway Commons

HCG17 is affected by bisphenol A [PMID 31601247]; fulvestrant [PMID 31601247].